INTS9 (Homo sapiens): relations recorded in Comparative Toxicogenomics Database
Pathway Commons computed the links between genes from records about chemicals. Many just mean that two genes share a chemical or a treatment in the cited papers.

INTS9 has its state changed by AQP7 [PMID 11972053, 32406909]; AQP9 [PMID 11972053, 19341753, 32406909]; AS3MT [PMID 28537708, 32406909]; CTSL [PMID 23968587, 32406909]; GSTO1 [PMID 16930657, 32406909]; PNP [PMID 12928150, 19248796, 32406909]; SLCO1B1 [PMID 16479312, 32406909].
INTS9 is affected by (-)-epigallocatechin 3-gallate [PMID 22079256]; 2,2',4,4'-Tetrabromodiphenyl ether [PMID 31675489]; 2,4,6-tribromophenol [PMID 31675489]; 2,4-dibromophenyl 2,4,6-tribromophenyl ether [PMID 31675489]; 3,3',5,5'-tetrabromobisphenol A [PMID 31675489]; Aflatoxin B2 alpha [PMID 30157460]; FR900359 [PMID 37730182]; aflatoxin B1 [PMID 27153756]; all-trans-retinoic acid [PMID 33167477]; arsenite(3-) [PMID 32406909]; atrazine [PMID 22378314]; benzo[a]pyrene [PMID 20106945, 21632981, 22316170, 27901495, 30157460]; benzo[a]pyrene diol epoxide I [PMID 19150397, 20382639]; benzo[e]pyrene [PMID 30157460]; bisphenol A [PMID 25047013]; cisplatin [PMID 27594783]; copper(II) sulfate [PMID 19549813]; cyclosporin A [PMID 25562108]; decabromodiphenyl ether [PMID 31675489]; doxorubicin [PMID 29803840]; ivermectin [PMID 32959892]; lead(0) [PMID 19921347, 28903495]; methapyrilene [PMID 30157460]; methylmercury chloride [PMID 23458150, 28001369]; potassium chromate [PMID 22079256].
INTS9 is affected by sodium arsenite [PMID 28589171]; sunitinib [PMID 31533062]; testosterone [PMID 33359661].
INTS9 is in a complex with G3BP1.